IMP biosynthesis via salvage pathway in Salmonella typhimurium (strain LT2 / SGSC1412 / ATCC 700720)

Class: Purine metabolism

Sub-pathway: IMP from hypoxanthine
Step 1 of 1: Hypoxanthine phosphoribosyltransferase, gene hpt (STM0170), UniProt O33799, EC 2.4.2.8
  hypoxanthine + 5-phospho-alpha-D-ribose 1-diphosphate => IMP + diphosphate [RHEA:17973]
  guanine + 5-phospho-alpha-D-ribose 1-diphosphate => GMP + diphosphate [RHEA:25424]
  Cofactors: Mg(2+)
  Location: Cytoplasm
  Function: Purine salvage pathway enzyme which catalyzes the transfer of the ribosyl-5-phosphate group from 5-phospho-alpha-D-ribose 1-diphosphate (PRPP) to the N9 position of hypoxanthine to yield IMP (inosine 5'-monophosphate). To a lesser extent, can also act on guanine leading to GMP, but shows a highly less efficient activity with xanthine.
  Evidence for the pathway: by similarity
